RAB41 (RAB41, member RAS oncogene family)
Signalling relations curated in SPIKE. Organism: Homo sapiens.

- Member of: Rab GTPases (family)